Pathway figure: Phosphatidylinositol 3-kinase (PI3K) protein kinase B (AKT)/mammalian target of rapamycin (mTOR), PI3K/AKT/mTOR, and mitogen-activated protein kinase (MAPK) signaling pathway activation in gastric cancer (GC)
Paper: Targeting PI3K/AKT/mTOR and MAPK Signaling Pathways in Gastric Cancer. Diana-Theodora Morgos, et al. Int J Mol Sci. 2024 Feb;25(3). PMC10856016, F2
Candidate Homo sapiens genes, from OCR of the figure and alias matching: FGFR2, EGFR, KRAS, PIK3CA, TP53, ERBB3, BAD, BAX, FOXO1, MTOR, EIF4E, GC

Caption: Phosphatidylinositol 3-kinase (PI3K) protein kinase B (AKT)/mammalian target of rapamycin (mTOR), PI3K/AKT/mTOR, and mitogen-activated protein kinase (MAPK) signaling pathway activation in gastric cancer (GC). Environmental factors, growth factors, genetic mutations, and infections with Helicobacter pylori and Epstein–Barr virus (EBV) activate both PI3K/AKT/mTOR and MAPK signaling pathways via receptor tyrosine kinases (RTKs). Further, PI3K is activated by phosphorylation, inducing the activation of AKT and downstream activation of other protein kinases such as the mammalian target of rapamycin (mTOR). In a similar manner, MAPK cascade is activated, and together with PI3K/AKT/mTOR, contributes to GC development, sustaining growth, survival, proliferation, angiogenesis, and metastasis. In clinical studies, several inhibitors of these protein kinases have been used. Therefore, PI3K, AKT, mTOR, MAPK kinase (MAPKK or MEK1/2), and human epithelial growth receptor 2 (HER2), showed different responses regarding the survival rate. Note: + denotes activation; − denotes inhibition
